# olfactomedin-like protein 2
KEGG ortholog K25449
Symbol: OLFML2

Functional classification
* KEGG Orthology (KO) > Not Included in Pathway or Brite > Unclassified: signaling and cellular processes > Signaling proteins

Genes in model organisms
* Homo sapiens (human): OLFML2A, OLFML2B
* Mus musculus (house mouse): Olfml2a, Olfml2b
* Rattus norvegicus (rat): Olfml2a, Olfml2b
* Danio rerio (zebrafish): olfml2a, 100330530, olfml2ba, olfml2bb

References
* Perez-Ibave DC et al. Olfactomedin-like 2 A and B (OLFML2A and OLFML2B) expression profile in primates (human and baboon). Biol Res 49:44 (2016) doi:10.1186/s40659-016-0101-8
